The Semiaza-Bambusuril (Semiaza-Bambusuril) Family (TC 1.D.178)
============================================================

Transporter Classification Database family. Class 1: Channels/Pores; subclass 1.D: Non-Ribosomally Synthesized Channels.

The Semiaza-Bambusuril (Semiaza-Bambusuril) Family Semiaza-Bambus[6]urils efficiently transport anions across lipid membranes. A systematic modification of their lipophilic side chains to include various alkyl groups and thioethers revealed that the most efficient chloride transporters are those that agree with Lipinski's rule-of-lipophilicity, exhibiting clog Po/w values close to 5. Furthermore, vesicle anion-transport assays showed that these anion-transporters function independently of the cation. They exhibit high anion selectivity, NO3- > Br- > Cl- > SO42-, in agreement with the Hofmeister series. These compounds may be used to allow for the design of highly specific anion transporters for biomedical applications (Khurana et al. 2022).